glycidamide
Mus musculus, Comparative Toxicogenomics Database, MeSH C071834

Glycidamide affects the expression of protein:
- Chek1, Ercc3, H2az1, Kdm4c, Mlh3, Mre11a, Msh2, Nanog, Npm2, Pcna, Pms1, Pms2, Trp53, Zbed3 (PMID 21978862)

Glycidamide results in increased expression of protein:
- Atf3, Cdkn1a, Trp53 (PMID 25531190)

Glycidamide results in increased expression of mRNA:
- Bax, Casp3, Trp53 (PMID 28067054)

Glycidamide results in decreased expression of mRNA:
- Bcl2 (PMID 28067054)

Glycidamide results in increased mutagenesis of gene:
- Hprt1 (PMID 15957192)

Interactions in context:
- Ascorbic Acid inhibits the reaction [glycidamide results in increased expression of BAX mRNA] (PMID 32632975)
- Ascorbic Acid inhibits the reaction [glycidamide results in decreased expression of BCL2 mRNA] (PMID 32632975)
- Ascorbic Acid inhibits the reaction [glycidamide results in increased expression of CASP3 mRNA] (PMID 32632975)
- [CYP2E1 protein results in increased oxidation of Acrylamide] which results in increased abundance of glycidamide (PMID 27174446)
- Ascorbic Acid inhibits the reaction [glycidamide results in increased expression of TRP53 mRNA] (PMID 32632975)

Effects on cell and tissue processes:
- Ascorbic Acid inhibits the reaction [glycidamide results in increased apoptotic process], in Sertoli Cells, Cell Line (PMID 32632975)
- glycidamide results in increased apoptotic process, in Sertoli Cells, Cell Line (PMID 28067054, 32632975)
- glycidamide results in increased apoptotic process, in Leydig Cells, Cell Line (PMID 28067054)
- Ascorbic Acid inhibits the reaction [glycidamide results in decreased cellular metabolic process], in Sertoli Cells, Cell Line (PMID 32632975)
- glycidamide results in decreased cellular metabolic process, in Sertoli Cells, Cell Line (PMID 28067054, 32632975)
- glycidamide results in decreased cellular metabolic process, in Leydig Cells, Cell Line (PMID 28067054)
- Ascorbic Acid inhibits the reaction [glycidamide results in increased cellular response to DNA damage stimulus], in Sertoli Cells, Cell Line (PMID 32632975)
- glycidamide results in increased cellular response to DNA damage stimulus, in Brain (PMID 27853100)
- glycidamide results in increased cellular response to DNA damage stimulus, in Sertoli Cells, Cell Line (PMID 32632975)
- Ascorbic Acid inhibits the reaction [glycidamide results in decreased glutathione peroxidase activity], in Sertoli Cells, Cell Line (PMID 32632975)
- glycidamide results in decreased glutathione peroxidase activity, in Sertoli Cells, Cell Line (PMID 32632975)
- Ascorbic Acid inhibits the reaction [[glycidamide affects hydrogen peroxide metabolic process] which results in increased abundance of Hydrogen Peroxide], in Sertoli Cells, Cell Line (PMID 32632975)
- glycidamide affects hydrogen peroxide metabolic process, in Sertoli Cells, Cell Line (PMID 28067054, 32632975)
- glycidamide affects hydrogen peroxide metabolic process, in Leydig Cells, Cell Line (PMID 28067054)
- [glycidamide affects hydrogen peroxide metabolic process] which results in increased abundance of Hydrogen Peroxide, in Sertoli Cells, Cell Line (PMID 28067054, 32632975)
- [glycidamide affects hydrogen peroxide metabolic process] which results in increased abundance of Hydrogen Peroxide, in Leydig Cells, Cell Line (PMID 28067054)
- glycidamide results in increased lactate dehydrogenase activity, in Leydig Cells, Cell Line (PMID 28067054)
- glycidamide results in increased lactate dehydrogenase activity, in Sertoli Cells, Cell Line (PMID 28067054)
- Ascorbic Acid inhibits the reaction [[glycidamide affects lipid catabolic process] which results in increased abundance of Malondialdehyde], in Sertoli Cells, Cell Line (PMID 32632975)
- glycidamide affects lipid catabolic process, in Sertoli Cells, Cell Line (PMID 28067054, 32632975)
- glycidamide affects lipid catabolic process, in Leydig Cells, Cell Line (PMID 28067054)
- [glycidamide affects lipid catabolic process] which results in increased abundance of Malondialdehyde, in Sertoli Cells, Cell Line (PMID 28067054, 32632975)
- [glycidamide affects lipid catabolic process] which results in increased abundance of Malondialdehyde, in Leydig Cells, Cell Line (PMID 28067054)
- Ascorbic Acid inhibits the reaction [glycidamide results in increased micronucleus organization], in Sertoli Cells, Cell Line (PMID 32632975)
- glycidamide results in increased micronucleus organization, in Sertoli Cells, Cell Line (PMID 32632975)
- glycidamide results in increased necrotic cell death, in Sertoli Cells, Cell Line (PMID 28067054)
- glycidamide affects reactive oxygen species metabolic process, in Epididymis, Spermatozoa (PMID 35032568)
- [glycidamide affects reactive oxygen species metabolic process] which results in increased abundance of Reactive Oxygen Species, in Epididymis, Spermatozoa (PMID 35032568)
- glycidamide results in decreased spermatogenesis, in Epididymis, Spermatozoa (PMID 35032568)
- glycidamide results in decreased sperm motility, in Epididymis, Spermatozoa (PMID 35032568)
- Ascorbic Acid inhibits the reaction [glycidamide results in decreased superoxide dismutase activity], in Sertoli Cells, Cell Line (PMID 32632975)
- glycidamide results in decreased superoxide dismutase activity, in Sertoli Cells, Cell Line (PMID 32632975)
- glycidamide affects testosterone biosynthetic process, in Serum (PMID 35032568)
- [glycidamide affects testosterone biosynthetic process] which results in decreased abundance of Testosterone, in Serum (PMID 35032568)
